Aldicarb
Mus musculus, Comparative Toxicogenomics Database, MeSH D000448

Aldicarb results in decreased susceptibility to protein:
- Il2 (PMID 8349949)
